3-(3,4-dihydroxyphenyl)-3-hydroxypropanoate (cpd33217) in ModelSEED biochemistry

formula C30H40N7O20P3S, charge -4, mass 943.662; SMILES CC(C)(COP(=O)([O-])OP(=O)([O-])OC[C@H]1O[C@@H](n2cnc3c(N)ncnc32)[C@H](O)[C@@H]1OP(=O)([O-])[O-])[C@@H](O)C(=O)NCCC(=O)NCCSC(=O)CC(O)c1ccc(O)c(O)c1; InChIKey PIDCKTUHAFJESG-YBHYYHSUSA-J

Synonyms: 3-hydroxy-3-(3,4-dihydroxyphenyl)propanoyl-CoA

MetaCyc CPD-21376; ChEBI 145752

Consumed in:
- 3-(3,4-dihydroxyphenyl)-3-hydroxypropanoate <=> H2O + Caffeoyl-CoA (rxn41227, EC 4.2.1.101)
- 3-(3,4-dihydroxyphenyl)-3-hydroxypropanoate <=> Acetyl-CoA + Protocatechualdehyde (rxn42781)